# large subunit ribosomal protein L23
KEGG ortholog K02892
Symbol: RP-L23, MRPL23, rplW

Pathways
  Ribosome (map03010)

Functional classification
  KEGG Orthology (KO) > Brite Hierarchies > Protein families: genetic information processing > Ribosome
  Ribosome > Ribosomal proteins > Mitochondria/ Chloroplast > Large subunit
  Ribosome > Ribosomal proteins > Bacteria > Large subunit
  Ribosome > Ribosomal proteins > Archaea > Large subunit
  Ribosomal proteins [br01610.html] > Ribosomal proteins in prokaryotes and eukaryotes

Genes in model organisms
  Homo sapiens (human): MRPL23
  Mus musculus (house mouse): Mrpl23
  Drosophila melanogaster (fruit fly): mRpL23
  Caenorhabditis elegans (nematode): mrpl-23
  Saccharomyces cerevisiae (budding yeast): MRP20
  Arabidopsis thaliana (thale cress): AT4G39880, rpl23
  Escherichia coli K-12 MG1655: rplW
  Bacillus subtilis subsp. subtilis 168: rplW
  Rattus norvegicus (rat): Mrpl23
  Danio rerio (zebrafish): mrpl23
  Schizosaccharomyces pombe (fission yeast): mrp20
  Oryza sativa japonica (Japanese rice): rpl23, 4343020
  Mycobacterium tuberculosis H37Rv: rplW
  Pseudomonas aeruginosa PAO1: rplW
  Synechocystis sp. PCC 6803: rpl23

Cross-references
  COG: COG0089
  GO: 0005762 0022625

References
  Chen S et al. Organization of a partial S10 operon and its transcriptional analysis in Flavobacterium hibernum strain W22. FEMS Microbiol Lett 267:38-45 (2007) doi:10.1111/j.1574-6968.2006.00543.x
